One subsystem of iEC1349_Crooks, a genome-scale metabolic model of Escherichia coli ATCC 8739: 1 reaction and 3 genes.
The model file names no subsystems; reactions are grouped by the subsystem or pathway that their identifiers have in BiGG, VMH, KEGG or MetaCyc, so a group may be only a fragment of its pathway.

1. Flavodoxin reductase (NADPH)
   2 Flavodoxin semi oxidized + NADPH -> 2 Flavodoxin reduced + H+ + NADP+  (cytosol)
   Genes: (ECOLC_RS15970 and ECOLC_RS22060) or (ECOLC_RS04330 and ECOLC_RS22060)

Genes: ECOLC_RS15970, ECOLC_RS22060, ECOLC_RS04330

Subsystem: Iron uptake and metabolism